Relations of Homo sapiens RGS7 in Comparative Toxicogenomics Database, through Pathway Commons
Gene-to-gene relations here were derived automatically, often by joining two papers through a shared chemical. They need not mean that one gene acts on the other.

RGS7 has its expression controlled by NOG [PMID 27188386]; TGFB1 [PMID 30165855].
RGS7 is affected by 17beta-estradiol [PMID 30165855]; 2,2',4,4'-Tetrabromodiphenyl ether [PMID 19095052]; Aflatoxin B2 alpha [PMID 30157460]; Arsenic [PMID 25304211]; CGP 52608 [PMID 28238834]; Copper [PMID 20971185]; N(alpha)-methyl-L-tryptophan [PMID 31054353]; aflatoxin B1 [PMID 30157460]; aristolochic acid A [PMID 33212167]; benzo[a]pyrene [PMID 27901495, 30157460]; benzo[e]pyrene [PMID 30157460]; bisphenol A [PMID 31601247]; cisplatin [PMID 27392435]; curcumin [PMID 17999991]; dorsomorphin [PMID 27188386]; entinostat [PMID 27188386]; fulvestrant [PMID 31601247]; lead(0) [PMID 28903495]; mercury dibromide [PMID 26272509, 27188386]; methapyrilene [PMID 30157460]; methotrexate [PMID 24449571]; p-chloromercuribenzoic acid [PMID 26272509, 27188386]; paracetamol [PMID 26690555]; phenylmercury acetate [PMID 26272509, 27188386]; potassium chromate [PMID 22714537].
RGS7 is affected by quercetin [PMID 15309432]; silicon dioxide [PMID 23806026]; sodium arsenite [PMID 34032870]; temozolomide [PMID 31758290]; trichostatin A [PMID 24935251]; valproic acid [PMID 23179753, 24383497, 24935251, 26272509, 27188386, 28001369].
RGS7 is in a complex with RORA.